ATL 146e
Canis lupus familiaris, Comparative Toxicogenomics Database, MeSH C431129

Effects on cell and tissue processes:
- ATL 146e results in increased vasodilation, in Coronary Vessels (PMID 12427424)
- Caffeine inhibits the reaction [ATL 146e results in increased vasodilation], in Coronary Vessels (PMID 12427424)
- Verapamil inhibits the reaction [ATL 146e results in increased vasodilation], in Coronary Vessels (PMID 12427424)
